HOXB8: pathway-derived functional interactions
Reactome functional interaction network. Organism: Homo sapiens.

HOXB8 acts on [expression control] NCAM1.
HOXB8 is acted on by [expression control] CTBP2, SUZ12, TCF12.